Organism: Thermotoga maritima (strain ATCC 43589 / DSM 3109 / JCM 10099 / NBRC 100826 / MSB8)

Sub-pathway: L-valine from pyruvate
Step 2 of 4: Ketol-acid reductoisomerase (NADP(+)), gene ilvC (TM_0550), UniProt Q9WZ20, EC 1.1.1.86
  (2R)-2,3-dihydroxy-3-methylbutanoate + NADP(+) = (2S)-2-acetolactate + NADPH + H(+) [RHEA:22068]
  (2R,3R)-2,3-dihydroxy-3-methylpentanoate + NADP(+) = (S)-2-ethyl-2-hydroxy-3-oxobutanoate + NADPH + H(+) [RHEA:13493]
  Cofactors: Mg(2+)
  Evidence for the pathway: by sequence model
Step 3 of 4: Dihydroxy-acid dehydratase, gene ilvD (TM_0551), UniProt Q9WZ21, EC 4.2.1.9
  (2R)-2,3-dihydroxy-3-methylbutanoate => 3-methyl-2-oxobutanoate + H2O [RHEA:24809]
  (2R,3R)-2,3-dihydroxy-3-methylpentanoate => (S)-3-methyl-2-oxopentanoate + H2O [RHEA:27694]
  Cofactors: [2Fe-2S] cluster, Mg(2+)
  Evidence for the pathway: by sequence model
Step 4 of 4: Probable branched-chain-amino-acid aminotransferase, gene ilvE (TM_0831), UniProt P74921, EC 2.6.1.42
  L-leucine + 2-oxoglutarate = 4-methyl-2-oxopentanoate + L-glutamate [RHEA:18321]
  L-isoleucine + 2-oxoglutarate = (S)-3-methyl-2-oxopentanoate + L-glutamate [RHEA:24801]
  L-valine + 2-oxoglutarate = 3-methyl-2-oxobutanoate + L-glutamate [RHEA:24813]
  Cofactors: pyridoxal 5'-phosphate

Pathway: L-valine biosynthesis (amino-acid biosynthesis) in Thermotoga maritima (strain ATCC 43589 / DSM 3109 / JCM 10099 / NBRC 100826 / MSB8).
